# Targets of MET31

Organism: Saccharomyces cerevisiae S288C
Source: Saccharomyces Genome Database

Targets (24):
- SNR52 (snR52), ncRNA: chromatin immunoprecipitation-chip
- SNR56 (snR56), ncRNA: chromatin immunoprecipitation-chip
- CYS3 (YAL012W), cystathionine gamma-lyase CYS3: chromatin immunoprecipitation-chip
- AAR2 (YBL074C), U5 snRNP complex subunit AAR2: chromatin immunoprecipitation-chip
- YDR042C, uncharacterized protein: chromatin immunoprecipitation-chip
- CSN9 (YDR179C), Csn9p: microarray RNA expression level
- MET6 (YER091C), 5-methyltetrahydropteroyltriglutamate-homocysteine S-methyltransferase: chromatin immunoprecipitation-chip
- IES5 (YER092W), Ies5p: chromatin immunoprecipitation-chip
- GLC7 (YER133W), type 1 serine/threonine-protein phosphatase catalytic subunit GLC7: chromatin immunoprecipitation-chip
- STR3 (YGL184C), cystathionine beta-lyase STR3: chromatin immunoprecipitation-chip
- EGD2 (YHR193C), Egd2p: chromatin immunoprecipitation-chip
- MDM31 (YHR194W), Mdm31p: chromatin immunoprecipitation-chip
- RPS14B (YJL191W), 40S ribosomal protein uS11 RPS14B: chromatin immunoprecipitation-chip
- SOP4 (YJL192C), Sop4p: chromatin immunoprecipitation-chip
- PEX2 (YJL210W), ubiquitin-protein ligase peroxin 2: chromatin immunoprecipitation-chip
- OPT1 (YJL212C), oligopeptide transporter OPT1: chromatin immunoprecipitation-chip
- MET5 (YJR137C), sulfite reductase (NADPH) subunit beta: chromatin immunoprecipitation-chip
- IML1 (YJR138W), GTPase-activating protein IML1: chromatin immunoprecipitation-chip
- YLR179C, uncharacterized protein: chromatin immunoprecipitation-chip
- SAM1 (YLR180W), methionine adenosyltransferase SAM1: chromatin immunoprecipitation-chip
- MET2 (YNL277W), homoserine O-acetyltransferase: chromatin immunoprecipitation-chip
- YNL277W-A, uncharacterized protein: chromatin immunoprecipitation-chip
- MET16 (YPR167C), phosphoadenylyl-sulfate reductase (thioredoxin): chromatin immunoprecipitation-chip
- NUT2 (YPR168W), mediator complex subunit NUT2: chromatin immunoprecipitation-chip

Regulator gene: YPL038W, Met31p
